MNXR146632: UDP-N-acetylmuramoyl-L-alanyl-D-glutamyl-L-lysine synthetase (gamma-glutamate)

Reaction: L-lysine (MNXM1364268) + ATP (MNXM3) + UDP-N-acetyl-alpha-D-muramoyl-L-alanyl-D-glutamate (MNXM741611) = ADP (MNXM40333) + UDP-N-acetylmuramoyl-L-alanyl-gamma-D-glutamyl-L-lysine (MNXM740290) + phosphate (MNXM9)
Not balanced or not checked.
EC numbers: 6.3.2.7 (UDP-N-acetylmuramoyl-L-alanyl-D-glutamate--L-lysine ligase)

The same reaction in each source database:
- BiGG UAAGLS2 (UDP-N-acetylmuramoyl-L-alanyl-D-glutamyl-L-lysine synthetase (gamma-glutamate)): ADP C10H12N5O10P2 + H+ + Phosphate + UDP-N-acetylmuramoyl-L-alanyl-gamma-D-glutamyl-L-lysine = ATP C10H12N5O13P3 + L-Lysine + UDP-N-acetylmuramoyl-L-alanyl-D-glutamate
